Reaction: GTP:adenosylcobinamide-phosphate guanylyltransferase
KEGG reaction R05222

Equation:
Adenosyl cobinamide phosphate + GTP <=> Adenosine-GDP-cobinamide + Diphosphate

Compounds:
Diphosphate (C00013, H4P2O7)
GTP (C00044, C10H16N5O14P3)
Adenosyl cobinamide phosphate (C06509, C58H85CoN16O14P)
Adenosine-GDP-cobinamide (C06510, C68H97CoN21O21P2)

Substrate-product pairs:
Adenosyl cobinamide phosphate / Adenosine-GDP-cobinamide (RC00002)

Pathways:
Porphyrin metabolism (map00860)
Metabolic pathways (map01100)
Biosynthesis of cofactors (map01240)

Modules:
Cobalamin biosynthesis, cobyrinate a,c-diamide => cobalamin (M00122)

Enzymes:
adenosylcobinamide-phosphate guanylyltransferase (EC 2.7.7.62)

Orthologs:
adenosylcobinamide kinase / adenosylcobinamide-phosphate guanylyltransferase (cobP, cobU, K02231): E. coli cobU
adenosylcobinamide-phosphate guanylyltransferase (cobY, K19712)

Cross-references:
RHEA: 22715
